Parathyroid carcinoma
KEGG disease H01558
Category: Cancer

Parathyroid carcinoma (PC) is a highly aggressive endocrine tumor, with an annual incidence of less than 1 per million. Over 90% of patients present with excess parathyroid hormone (PTH), representing <1-5% of all patients with primary hyperparathyroidism. PC is associated with mutations in the HRPT2/CDC73 gene and with decreased parafibromin and calcium-sensing receptor (CASR) expression. Negative parafibromin staining together with a CDC73 gene mutation increases the likelihood of malignancy and also predicts the clinical outcome, namely local invasion and/or metastases and mortality. An increased mortality is predicted by either of these abnormality combined with down regulation of the calcium-sensing receptor (CaSR) expression.

Genes:
CDC73/HRPT2 (mutation) (cell division cycle 73)
CASR (calcium sensing receptor)

Pathways:
Parathyroid hormone synthesis, secretion and action (hsa04928)

Drugs:
Cinacalcet hydrochloride

Classification:
Human diseases in ICD-11 classification > 02 Neoplasms > In situ neoplasms, except of lymphoid, haematopoietic, central nervous system or related tissues > 2E6B  Carcinoma in situ of thyroid and other endocrine glands

Cross-references:
ICD-11: 2E6B
MeSH: D010282
OMIM: 608266

References:
Duan K and Mete O. Parathyroid Carcinoma: Diagnosis and Clinical Implications. Turk Patoloji Derg 31 Suppl 1:80-97 (2015) PMID:26177319 [description, gene, marker]
McClenaghan F and Qureshi YA. Parathyroid cancer. Gland Surg 4:329-38 (2015) PMID:26312219 [drug]
Costa-Guda J and Arnold A. Genetic and epigenetic changes in sporadic endocrine tumors: parathyroid tumors. Mol Cell Endocrinol 386:46-54 (2014) PMID:24035866 [gene]
Givi B and Shah JP. Parathyroid carcinoma. Clin Oncol (R Coll Radiol) 22:498-507 (2010) PMID:20510594 [gene]
Truran PP et al. Parafibromin, galectin-3, PGP9.5, Ki67, and cyclin D1: using an immunohistochemical panel to aid in the diagnosis of parathyroid cancer. World J Surg 38:2845-54 (2014) PMID:25002250 [marker]
Karaarslan S et al. The Role of Parafibromin, Galectin-3, HBME-1, and Ki-67 in the Differential Diagnosis of Parathyroid Tumors. Oman Med J 30:421-7 (2015) PMID:26675091 [marker]
Cetani F et al. Update on parathyroid carcinoma. J Endocrinol Invest 39:595-606 (2016) PMID:27001435 [description, gene]
Witteveen JE et al. Downregulation of CASR expression and global loss of parafibromin staining are strong negative determinants of prognosis in parathyroid carcinoma. Mod Pathol 24:688-97 (2011) PMID:21240254 [description, gene]
